MNXR157669: Galactolipid galactosyltransferase(16:1(9Z)/16:0)

Reaction: 1,2-Diacyl-sn-glycerol(16:1(9Z)/16:0) + Digalactosyl-diacylglycerol(16:1(9Z)/16:0) = 2 1,2-Diacyl-3-O-galactosyl-sn-glycerol(16:1(9Z)/16:0)
Not balanced or not checked.
Compounds:
- 1,2-Diacyl-sn-glycerol(16:1(9Z)/16:0) (MNXM1091520; biggM:12dgr1619Z160)
- Digalactosyl-diacylglycerol(16:1(9Z)/16:0) (MNXM1092839; biggM:dgdg1619Z160)
- 1,2-Diacyl-3-O-galactosyl-sn-glycerol(16:1(9Z)/16:0) (MNXM1093366; biggM:mgdg1619Z160)

The same reaction in each source database:
- BiGG GGGT_HDE_PALM_3_h (Galactolipid galactosyltransferase(16:1(9Z)/16:0)): 1,2-Diacyl-sn-glycerol(16:1(9Z)/16:0) + Digalactosyl-diacylglycerol(16:1(9Z)/16:0) = 2 1,2-Diacyl-3-O-galactosyl-sn-glycerol(16:1(9Z)/16:0)
